RHEA:51880: 3,4,6-trichlorocatechol + O2 = (2Z,4E)-2,3,5-trichloromuconate + H(+)

Left side:
- 3,4,6-trichlorocatechol [3,4,6-trichlorocatechol(1−)]: CHEBI:134391; formula C6H2Cl3O2, charge -1; SMILES [O-]c1c(O)c(Cl)cc(Cl)c1Cl
- O2 [dioxygen]: CHEBI:15379; formula O2, charge 0; SMILES O=O
Right side:
- (2Z,4E)-2,3,5-trichloromuconate [2,3,5-trichloro-cis,cis-muconate(2−)]: CHEBI:19298; formula C6HCl3O4, charge -2; SMILES O=C([O-])/C(Cl)=C(Cl)\C=C(\Cl)C(=O)[O-]
- H(+) [hydron]: CHEBI:15378; formula H, charge 1; SMILES [H+]
Reaction SMILES (left to right): [O-]C1=C(O)C(Cl)=CC(Cl)=C1Cl.O=O>>O=C([O-])/C(Cl)=C(Cl)\C=C(\Cl)C(=O)[O-].[H+]
Status: approved, chemically balanced.
Cross-references: MetaCyc RXN-9888; KEGG R06833

Enzymes curated in Swiss-Prot (6 proteins, 5 organisms):
- Pseudomonas sp. (strain P51): tcbC, Chlorocatechol 1,2-dioxygenase (P27098; experimental; PMID:2013566)
- Burkholderia cepacia (Pseudomonas cepacia): tfdC, Chlorocatechol 1,2-dioxygenase (P0A397; by similarity)
- Cupriavidus pinatubonensis (strain JMP 134 / LMG 1197) (Cupriavidus necator (strain JMP 134)): tfdC, Chlorocatechol 1,2-dioxygenase (P0A396; by similarity)
- Delftia acidovorans (Pseudomonas acidovorans) (Comamonas acidovorans): tfdC, Chlorocatechol 1,2-dioxygenase 1 (P83115; by similarity); Chlorocatechol 1,2-dioxygenase 2 (P83116; by similarity)
- Pseudomonas putida (Arthrobacter siderocapsulatus): clcA, Chlorocatechol 1,2-dioxygenase (P11451; by similarity)

Literature: PMID:2013566
